ajoene
Homo sapiens, Comparative Toxicogenomics Database, MeSH C048980

Ajoene analog results in increased cleavage of protein:
- CASP3, PARP1 (PMID 27449564)

Ajoene analog results in increased expression of protein:
- PPARG (PMID 27449564)

Interactions in context:
- ajoene analog inhibits the reaction [TNF protein results in increased expression of BCL2L1 mRNA] (PMID 27449564)
- ajoene analog inhibits the reaction [TNF protein results in increased expression of BIRC2 mRNA] (PMID 27449564)
- ajoene analog inhibits the reaction [TNF protein results in increased expression of BIRC3 mRNA] (PMID 27449564)
- ajoene analog inhibits the reaction [TNF protein results in increased expression of NFKBIA protein] (PMID 27449564)
- ajoene analog promotes the reaction [RELA protein binds to PPARG protein] (PMID 27449564)
- ajoene analog inhibits the reaction [TNF protein results in increased expression of XIAP mRNA] (PMID 27449564)

Effects on cell and tissue processes:
- ajoene analog results in increased cell death, in Liver, Cell Line, Tumor (PMID 23892724)
- CYP2E1 protein inhibits the reaction [ajoene analog results in increased cell death], in Liver, Cell Line, Tumor (PMID 23892724)
- CYP3A5 protein inhibits the reaction [ajoene analog results in increased cell death], in Liver, Cell Line, Tumor (PMID 23892724)
- GSTA1 protein inhibits the reaction [ajoene analog results in increased cell death], in Liver, Cell Line, Tumor (PMID 23892724)
- GSTM1 protein inhibits the reaction [ajoene analog results in increased cell death], in Liver, Cell Line, Tumor (PMID 23892724)
- NAT1 protein inhibits the reaction [ajoene analog results in increased cell death], in Liver, Cell Line, Tumor (PMID 23892724)
- NAT2 protein inhibits the reaction [ajoene analog results in increased cell death], in Liver, Cell Line, Tumor (PMID 23892724)
- SULT1A1 protein inhibits the reaction [ajoene analog results in increased cell death], in Liver, Cell Line, Tumor (PMID 23892724)
- SULT1A2 protein inhibits the reaction [ajoene analog results in increased cell death], in Liver, Cell Line, Tumor (PMID 23892724)
- SULT1A3 protein inhibits the reaction [ajoene analog results in increased cell death], in Liver, Cell Line, Tumor (PMID 23892724)
- SULT1B1 protein inhibits the reaction [ajoene analog results in increased cell death], in Liver, Cell Line, Tumor (PMID 23892724)
- SULT2A1 protein inhibits the reaction [ajoene analog results in increased cell death], in Liver, Cell Line, Tumor (PMID 23892724)
- UGT1A1 protein inhibits the reaction [ajoene analog results in increased cell death], in Liver, Cell Line, Tumor (PMID 23892724)
- UGT1A3 protein inhibits the reaction [ajoene analog results in increased cell death], in Liver, Cell Line, Tumor (PMID 23892724)
- UGT1A4 protein inhibits the reaction [ajoene analog results in increased cell death], in Liver, Cell Line, Tumor (PMID 23892724)
- UGT1A9 protein inhibits the reaction [ajoene analog results in increased cell death], in Liver, Cell Line, Tumor (PMID 23892724)
- UGT2B4 protein inhibits the reaction [ajoene analog results in increased cell death], in Liver, Cell Line, Tumor (PMID 23892724)
- UGT2B7 protein inhibits the reaction [ajoene analog results in increased cell death], in Liver, Cell Line, Tumor (PMID 23892724)
- ajoene analog results in decreased cell population proliferation, in KB Cells (PMID 27449564)
- ajoene analog results in decreased cell population proliferation, in Mouth, Cell Line, Tumor (PMID 27449564)
- ajoene analog results in decreased cell population proliferation, in Cervix Uteri, Cell Line, Tumor (PMID 27449564)
